MNXR104272: Sarcosine oxidase

Reaction: formaldehyde + glycine + H2O2 = sarcosine + O2 + H2O
Mass and charge balanced.
EC numbers: 1.5.3; 1.5.3.1 (sarcosine oxidasee (formaldehyde-forming))

The same reaction in each source database:
- BiGG SARCOX (Sarcosine oxidase): Formaldehyde + Glycine + Hydrogen peroxide = H2O H2O + O2 O2 + Sarcosine C3H7NO2
- BiGG SARCOXp (Sarcosine oxidase, peroxisomal): Hydrogen peroxide + Formaldehyde + Glycine = H2O H2O + O2 O2 + Sarcosine C3H7NO2
- KEGG R00610 (sarcosine:oxygen oxidoreductase (demethylating)): Sarcosine + H2O + Oxygen <=> Glycine + Formaldehyde + Hydrogen peroxide
- MetaCyc SARCOX-RXN: dioxygen + H2O + sarcosine => glycine + formaldehyde + hydrogen peroxide
- Rhea 13313: sarcosine + O2 + H2O = glycine + formaldehyde + H2O2
- SABIO-RK 1001: H2O + O2 + Sarcosine = Glycine + H2O2 + Formaldehyde
- ModelSEED rxn00433 (sarcosine:oxygen oxidoreductase (demethylating); R00610; Sarcosine:oxygen oxidoreductase (demethylating); sarcosine oxidase): H2O + O2 + Sarcosine = H2O2 + Glycine + Formaldehyde
- ModelSEED rxn31075 (SARCOX-RXN; Sarcosine:oxygen oxidoreductase (demethylating); reac_1303; sarcosine oxidase; sarcosine:oxygen oxidoreductase (demethylating)): H2O + O2 + Sarcosine = H2O2 + Glycine + Formaldehyde
- VMH SARCOX: O2 + Water + Sarcosine => Hydrogen peroxide + formaldehyde + Glycine
- VMH SARCOXp: O2 + Water + Sarcosine => Hydrogen peroxide + Glycine + formaldehyde
